Organism: Toxoplasma gondii ME49
Source: Library of Apicomplexan Metabolic Pathways (LAMP)

Enzymes:
- Saccharopine dehydrogenase; EC Number: 1.5.1.7; Gene id: TGME49_215290
- Histone-lysine N-methyltransferase; EC Number: 2.1.1.43; Gene id: TGME49_211730; Protein localisation: Nucleus; Localisation data source: GO annotation
- Histone-lysine N-methyltransferase; EC Number: 2.1.1.43; Gene id: TGME49_216080
- Histone-lysine N-methyltransferase; EC Number: 2.1.1.43; Gene id: TGME49_226810; Protein localisation: Nucleus; Localisation data source: GO annotation
- Histone-lysine N-methyltransferase; EC Number: 2.1.1.43; Gene id: TGME49_255970; Protein localisation: Nucleus; Localisation data source: GO annotation
- Histone-lysine N-methyltransferase; EC Number: 2.1.1.43; Gene id: TGME49_257770; Protein localisation: Nucleus; Localisation data source: GO annotation
- Histone-lysine N-methyltransferase; EC Number: 2.1.1.43; Gene id: TGME49_262750; Protein localisation: Nucleus; Localisation data source: Previous publication
- Histone-lysine N-methyltransferase; EC Number: 2.1.1.43; Gene id: TGME49_288330
- Histone-lysine N-methyltransferase; EC Number: 2.1.1.43; Gene id: TGME49_292170
- Histone-lysine N-methyltransferase; EC Number: 2.1.1.43; Gene id: TGME49_294610; Protein localisation: Nucleus; Localisation data source: Previous publication
- Histone-lysine N-methyltransferase; EC Number: 2.1.1.43; Gene id: TGME49_295610; Protein localisation: Nucleus; Localisation data source: GO annotation
- Histone-lysine N-methyltransferase; EC Number: 2.1.1.43; Gene id: TGME49_311660; Protein localisation: Nucleus; Localisation data source: GO annotation
- Acylaminoacyl-peptidase; EC Number: 3.4.19.1; Gene id: TGME49_246800
- Lysine-tRNA ligase; EC Number: 6.1.1.6; Gene id: TGME49_205710; Protein localisation: Cytosol; Localisation data source: Previous publication
- Lysine-tRNA ligase; EC Number: 6.1.1.6; Gene id: TGME49_220350; Protein localisation: Apicoplast; Localisation data source: Previous publication
- other listed genes: TGME49_012230, TGME49_016550, TGME49_039030, TGME49_039040
- other listed genes: TGME49_045690, TGME49_045700, TGME49_069228, TGME49_069232
- other listed genes: TGME49_100632, TGME49_116590

The pathway described above is: Lysine degradation

Toxoplasma gondii and Neospora caninum have saccharopine dehydrogenase to catalyse the degradation of lysine. This pathway also includes a large number of genes coding histone-lysine N-methyltransferase which catalyses protein methylation and acylaminoacyl-peptidase, which hydrolyses trimethyl-lysine from protein.
List of genes annotated as tRNA-Lys in Toxoplasma gondii genome

Sources and fates of metabolites:
- substrate Lysine, from Lysine biosynthesis
- product Saccharopine, used in Host?
